Rv3173c regulon
Mycobacterium tuberculosis H37Rv, CoryneRegNet 7

Regulator gene: TetR/Acr family transcriptional regulator

Activated targets (1):
- Rv3173c, TetR/Acr family transcriptional regulator: site CAAAGTACACCAATCGGTTTAC, experimental (Minch et al. 2015), PMID 25581030
